Caption: A depletion of PE in the extracellular leaflet of the PM is a characteristic trait of POA-induced liponecrotic PCD, perhaps due to the ability of POA to trigger the alkaline-pH- and lipid-asymmetry-responsive Rim101 signaling pathway. (A) Outline of the Rim101 signaling pathway operating in yeast cells. This pathway can be induced by alkalinisation of culture medium and/or in response to certain changes in asymmetrical distribution of some species of PL across the PM bilayer. The pathway includes the pH sensing protein complex on the PM and the proteolytic processing complex for the transcriptional factor Rim101p on the endosomal membrane. After Rim101p is proteolytically processed by the protease Rim13p on the surface of the endosome, its cleaved form is delivered to the nucleus. In the nucleus, cleaved Rim101p activates transcription of the RSB1 gene by suppressing its repressor, Nrg1p. A protein product of the RSB1 gene is a putative sphingoid long-chain base-specific translocase/transporter within the PM. This protein stimulates the Lem3p-dependent transport of PE from the outer (extracellular) leaflet of the PM to its inner (intracellular) leaflet and suppresses the Yor1p-dependent transport of PE across the PM bilayer in the opposite direction. See text for additional details. The names of proteins whose lack causes a decrease or increase of the susceptibility of yeast to POA-induced liponecrosis are displayed in blue or red color, respectively. Activation arrows and inhibition bars denote pro-death processes (displayed in red color) or pro-survival processes (displayed in blue color) for liponecrotic PCD. (B) WT, lem3Δ and yor1Δ cells were recovered at days 1, 2 and 4 of culturing in YP medium initially containing 0.2% glucose as carbon source. Each cell suspension was divided into 2 equal aliquots. Cells in one of these aliquots were treated for 2 h with 0.15 mM POA; cells in the other aliquot remained untreated. Cells in each aliquot were then diluted in YP medium containing 2% glucose and supplemented with 25 μM cinnamycin. Both aliquots were incubated for 8 h, and the total number of cells in each aliquot was determined using a hemacytometer. Data are presented as means ± SEM (n = 5–6). Abbreviations: ESCRT-III, endosomal sorting complex (type III) required for transport; PE, phosphatidylethanolamine; PL, phospholipids; PM, plasma membrane; POA, palmitoleic acid; PS, phosphatidylserine; TAG, triacylglycerols.
Paper: Mechanism of liponecrosis, a distinct mode of programmed cell death. Vincent R Richard, et al. Cell Cycle. 2014 Dec 1;13(23):3707-3726. PMC4613542, F4
Pathway figure: A depletion of PE in the extracellular leaflet of the PM is a characteristic trait of POA-induced liponecrotic PCD, perhaps due to the ability of POA to trigger the alkaline-pH- and lipid-asymmetry-responsive Rim101 signaling pathway
